Regulator: KAT7 (lysine acetyltransferase 7)
Species: Homo sapiens
Database: CollecTRI2
Regulator class: DNA-binding transcription factor
Content: signed links from curated resources and from text mining of abstracts (ExTRI2); counts in brackets are statements of an increase or a decrease

Activated targets (43):
- TEK (TEK receptor tyrosine kinase): ExTRI2; PMID 34724565
- POU5F1 (POU class 5 homeobox 1): ExTRI2; PMID 28925404
- PGR (progesterone receptor): ExTRI2; PMID 16645042
- CDT1 (chromatin licensing and DNA replication factor 1): ExTRI2 (2 up, 0 down); PMID 18832067, 20129055
- KDR (kinase insert domain receptor): ExTRI2 (4 up, 0 down); PMID 29414790, 36709328, 35637972
- FN1 (fibronectin 1): ExTRI2; PMID 36524217
- EGR1 (early growth response 1): ExTRI2; PMID 34724565
- TGFB1 (transforming growth factor beta 1): ExTRI2; PMID 28552525
- KLF6 (KLF transcription factor 6): ExTRI2; PMID 32760202
- CCR2 (C-C motif chemokine receptor 2): ExTRI2 (2 up, 0 down); PMID 36709328, 35637972
- YAP1 (Yes1 associated transcriptional regulator): ExTRI2; PMID 30759370
- HOXA5 (homeobox A5): ExTRI2 (2 up, 0 down); PMID 37056143
- CDKN2B (cyclin dependent kinase inhibitor 2B): ExTRI2; PMID 33408182
- ERG (ETS transcription factor ERG): ExTRI2; PMID 34724565
- PIK3CA (phosphatidylinositol-4,5-bisphosphate 3-kinase catalytic subunit alpha): ExTRI2 (2 up, 0 down); PMID 36724120
- HOXA9 (homeobox A9): ExTRI2; PMID 30944097
- MMP28 (matrix metallopeptidase 28): ExTRI2 (3 up, 0 down); PMID 32760202
- ORC1 (origin recognition complex subunit 1): ExTRI2; PMID 35266843
- BCL2 (BCL2 apoptosis regulator): ExTRI2; PMID 32021140
- CD274 (CD274 molecule): ExTRI2 (2 up, 0 down); PMID 34795530
- CDKN1A (cyclin dependent kinase inhibitor 1A): ExTRI2; PMID 26625199
- CTNNB1 (catenin beta 1): ExTRI2; PMID 37542030
- IL6 (interleukin 6): ExTRI2; PMID 28552525
- RAC1 (Rac family small GTPase 1): ExTRI2; PMID 36008159
- NR3C2 (nuclear receptor subfamily 3 group C member 2): ExTRI2; PMID 16645042
- CCL20 (C-C motif chemokine ligand 20): ExTRI2; PMID 28552525
- SMARCA2 (SWI/SNF related BAF chromatin remodeling complex subunit ATPase 2): ExTRI2; PMID 23524580
- GATA1 (GATA binding protein 1): ExTRI2; PMID 34724565
- MEIS1 (Meis homeobox 1): ExTRI2; PMID 32764680, 34724565
- TAL1 (TAL bHLH transcription factor 1, erythroid differentiation factor): ExTRI2; PMID 34724565
- PPP1R3C (protein phosphatase 1 regulatory subunit 3C): ExTRI2; PMID 35061506
- HMGB1 (high mobility group box 1): ExTRI2 (4 up, 0 down); PMID 34880642
- ACTA2 (actin alpha 2, smooth muscle): ExTRI2; PMID 36524217
- NR3C1 (nuclear receptor subfamily 3 group C member 1): ExTRI2; PMID 16645042
- ABCB1 (ATP binding cassette subfamily B member 1): ExTRI2; PMID 23188630
- GFI1B (growth factor independent 1B transcriptional repressor): ExTRI2; PMID 34724565
- OCIAD2 (OCIA domain containing 2): ExTRI2 (2 up, 0 down); PMID 36709328, 35637972
- FAM3A (FAM3 metabolism regulating signaling molecule A): ExTRI2; PMID 37056143
- PBX1 (PBX homeobox 1): ExTRI2; PMID 34724565
- GATA2 (GATA binding protein 2): ExTRI2; PMID 34724565
- MYLK (myosin light chain kinase): ExTRI2 (2 up, 0 down); PMID 36709328, 35637972
- MPL (MPL proto-oncogene, thrombopoietin receptor): ExTRI2; PMID 34724565
- FOS (Fos proto-oncogene, AP-1 transcription factor subunit): ExTRI2; PMID 23188630

Repressed targets (2):
- ESR1 (estrogen receptor 1): ExTRI2 (1 up, 3 down); PMID 28769019, 24125069, 16645042
- OLIG2 (oligodendrocyte transcription factor 2): ExTRI2; PMID 28925404

Targets with no sign in the literature, given a positive sign by the database's default rules (15):
- HIF1A (hypoxia inducible factor 1 subunit alpha): ExTRI2; PMID 36942752
- VIM (vimentin): ExTRI2; PMID 37424170
- CENPA (centromere protein A): ExTRI2; PMID 27270040
- CCM2 (CCM2 scaffold protein): ExTRI2; PMID 35316220
- RRM2 (ribonucleotide reductase regulatory subunit M2): ExTRI2; PMID 31324785
- ITGAV (integrin subunit alpha V): ExTRI2; PMID 29453316
- ENO1 (enolase 1): ExTRI2; PMID 33318144
- TUSC3 (tumor suppressor candidate 3): ExTRI2; PMID 31582837
- FOXO3 (forkhead box O3): ExTRI2; PMID 32164722
- PBX3 (PBX homeobox 3): ExTRI2; PMID 32764680
- NANOG (Nanog homeobox): ExTRI2; PMID 25743411
- KRIT1 (KRIT1 ankyrin repeat containing): ExTRI2; PMID 35316220
- SENP6 (SUMO specific peptidase 6): ExTRI2; PMID 32764680
- AR (androgen receptor): ExTRI2; PMID 16997280
- FOXO1 (forkhead box O1): ExTRI2; PMID 32164722
